Automatic matches of the figure's words to Homo sapiens gene names (unchecked): CBS, ACE, ACE2
Automatic matches of the figure's words to Mus musculus gene names (unchecked): Cbs, H2-S, Ace, Ace2

Caption: Interactions between RAAS, NO, and H2S. The RAAS consists of two main axes, the pro-inflammatory and vasoconstrictive ACE-Ang II pathway, and the anti-inflammatory, vasorelaxant ACE2-Ang-(1-7) pathway, both of which differently affect NO and H2S bioavailability. Ang II uses AT1R and AT2R to exert a variety of effects upon NO bioavailability; there are reports of Ang II increasing NOS activity while simultaneously increasing the production of ROS through NADPH oxidase, resulting in NOS uncoupling and a net decrease in NO bioavailability over time despite increased production and release. Ang II also inhibits sGC and increases the activity of some PDEs, diminishing the function of the NO signaling pathway. On the other hand, Ang-(1-7) augments NO bioavailability both by reducing ROS and by stimulating NOS activity. In return, NO downregulates ACE and AT1R, reducing RAAS activation. There are also reports of the RAAS affecting H2S bioavailability, where increasing Ang II decreased H2S bioavailability by downregulating CSE and CBS. Measures to increase H2S bioavailability reduce traditional RAAS activation, inhibiting or downregulating renin release, ACE, AT1R, and ROS levels while increasing ACE2 activity to increase the function of the anti-inflammatory axis of the RAAS. Both gasotransmitters also interact to reinforce the other’s increase in bioavailability. Thus, NO and H2S both act to reduce RAAS overactivation, serving as anti-inflammatory, antioxidant, and vasorelaxant mediators. Note: black arrows show effects of RAAS on NO and H2S, green arrows show effects of the gasotransmitters on components of RAAS. Abbreviations: ACE, angiotensin-converting enzyme; ACE2, angiotensin-converting enzyme 2; Ang, angiotensin; AT1R, angiotensin II type 1 receptor; AT2R, angiotensin II type 2 receptor; CBS, cystathionine β-synthase; CSE, Cystathionine γ-Lyase; H2S, hydrogen sulfide; NADPH oxidase, nicotinamide adenine dinucleotide phosphate oxidase; NEP, neutral endopeptidase; NO, nitric oxide; NOS, nitric oxide synthase; PDEs, phosphodiesterases; RAAS, renin–angiotensin–aldosterone system; ROS, reactive oxygen species; sGC, soluble guanylyl cyclase.
Paper: The Renin–Angiotensin-Aldosterone System, Nitric Oxide, and Hydrogen Sulfide at the Crossroads of Hypertension and COVID-19: Racial Disparities and Outcomes. Tara Ranjbar, et al. Int J Mol Sci. 2022 Nov;23(22):13895. PMC9699619, F2
Pathway figure: Renin–Angiotensin-Aldosterone System, Nitric Oxide, and Hydrogen Sulfide at the Crossroads of Hypertension and COVID-19: Racial Disparities and Outcomes
